Nav1.7 voltage-gated sodium channel complex, SCN1B-SCN4B variant
Organism: Homo sapiens
Complex Portal accession: CPX-8678
Assembly: Heterotrimer

Voltage-gated sodium (Nav) channel required for the initiation and transmission of electrical impulses and carries Na+ inward across an excitable membrane. SNCA9 channels are found primarily in the peripheral nervous system and are associated with pain syndromes.

Properties: The heterotrimeric channel consists of a single pore-forming alpha subunit, a non-covalently linked beta1 or beta3 subunit, and a covalently disulfide-linked beta2 or beta4 subunit. The alpha-subunit has 24 transmembrane segments organized into four domains, each of which contains 6 segments (S1-S6). The first four segments (S1-S4) of each domain form the voltage-sensor domain, and S5, S6 and the pore-loop between them form the central pore through which Na+ ions travel down their electrochemical gradient..The intracellular ends of the four pore-lining S6 helices form an activation gate at the intracellular surface of the membrane whilst the loop connecting domains III and IV forms an inactivation gate.

Gene Ontology: voltage-gated sodium channel complex (GO:0001518); membrane depolarization during action potential (GO:0086010); voltage-gated sodium channel activity (GO:0005248)

Components:
- SCN1B (Sodium channel regulatory subunit beta-1, UniProt Q07699), 1 copy
- SCN9A (Sodium channel protein type 9 subunit alpha, UniProt Q15858), 1 copy
- SCN4B (Sodium channel regulatory subunit beta-4, UniProt Q8IWT1), 1 copy

Disease: Primary erythermalgia is characterized by intermittent attacks of red, warm, painful burning extremities. It spontaneously arises during early childhood and adolescence in the absence of any detectable underlying disorder [MONDO:0007571].
Rhea reactions: RHEA:34963
Reactome: R-HSA-443632
PDB structures: 8J4F
EMDB maps: EMD-35975
Evidence: biological system reconstruction evidence based on paralogy evidence used in manual assertion (ECO:0005546)
References: PMID 22473783, PMID 22992729, PMID 37270609